A KEGG ortholog group

Pathways
MAPK signaling pathway - yeast (map04011)

This ortholog is Rho-type GTPase-activating protein.
KEGG ortholog K19840
Symbol: BEM3

Genes in model organisms
Saccharomyces cerevisiae (budding yeast): BEM3
